Curated chemical-gene interactions, Comparative Toxicogenomics Database
Organism: Danio rerio

The compound results in increased expression of protein:
- cyp19a1b (PMID 27245768)

Interactions in context:
- 17 alpha-Hydroxyprogesterone Caproate inhibits the reaction [[6-fluorotestosterone co-treated with the compound] binds to and results in increased activity of AR protein] (PMID 33049310)
- 17-alpha-Hydroxyprogesterone inhibits the reaction [[6-fluorotestosterone co-treated with the compound] binds to and results in increased activity of AR protein] (PMID 33049310)
- 1-hydroxypyrene inhibits the reaction [[6-fluorotestosterone co-treated with the compound] binds to and results in increased activity of AR protein] (PMID 33049310)
- 2,2',4,4'-tetrahydroxybenzophenone inhibits the reaction [[6-fluorotestosterone co-treated with the compound] binds to and results in increased activity of AR protein] (PMID 33049310)
- 2,2-bis(4-hydroxyphenyl)-1,1,1-trichloroethane inhibits the reaction [[6-fluorotestosterone co-treated with the compound] binds to and results in increased activity of AR protein] (PMID 33049310)
- 2,2'-bisphenol F inhibits the reaction [[6-fluorotestosterone co-treated with the compound] binds to and results in increased activity of AR protein] (PMID 33049310)
- 2,2'-dihydroxy-6,6'-dinaphthyldisulfide inhibits the reaction [[6-fluorotestosterone co-treated with the compound] binds to and results in increased activity of AR protein] (PMID 33049310)
- 2,4,6-triiodophenol inhibits the reaction [[6-fluorotestosterone co-treated with the compound] binds to and results in increased activity of AR protein] (PMID 33049310)
- 2-chloro-4-phenylphenol inhibits the reaction [[6-fluorotestosterone co-treated with the compound] binds to and results in increased activity of AR protein] (PMID 33049310)
- 2-tolidine inhibits the reaction [[6-fluorotestosterone co-treated with the compound] binds to and results in increased activity of AR protein] (PMID 33049310)
- 3-phenoxybenzylalcohol inhibits the reaction [[6-fluorotestosterone co-treated with the compound] binds to and results in increased activity of AR protein] (PMID 33049310)
- 4,4'-dichlorodiphenyl sulfone inhibits the reaction [[6-fluorotestosterone co-treated with the compound] binds to and results in increased activity of AR protein] (PMID 33049310)
- 4-cumylphenol inhibits the reaction [[6-fluorotestosterone co-treated with the compound] binds to and results in increased activity of AR protein] (PMID 33049310)
- 4-phenylphenol inhibits the reaction [[6-fluorotestosterone co-treated with the compound] binds to and results in increased activity of AR protein] (PMID 33049310)
- [6-fluorotestosterone co-treated with the compound] binds to and results in increased activity of AR protein (PMID 33049310)
- 7-dimethylamino-4-methylcoumarin inhibits the reaction [[6-fluorotestosterone co-treated with the compound] binds to and results in increased activity of AR protein] (PMID 33049310)
- 9,10-Dimethyl-1,2-benzanthracene inhibits the reaction [[6-fluorotestosterone co-treated with the compound] binds to and results in increased activity of AR protein] (PMID 33049310)
- 9-phenanthrol inhibits the reaction [[6-fluorotestosterone co-treated with the compound] binds to and results in increased activity of AR protein] (PMID 33049310)
- acetochlor inhibits the reaction [[6-fluorotestosterone co-treated with the compound] binds to and results in increased activity of AR protein] (PMID 33049310)
- afimoxifene inhibits the reaction [[6-fluorotestosterone co-treated with the compound] binds to and results in increased activity of AR protein] (PMID 33049310)
- alpha-isomethylionone inhibits the reaction [[6-fluorotestosterone co-treated with the compound] binds to and results in increased activity of AR protein] (PMID 33049310)
- Androstenedione inhibits the reaction [[6-fluorotestosterone co-treated with the compound] binds to and results in increased activity of AR protein] (PMID 33049310)
- Apigenin inhibits the reaction [[6-fluorotestosterone co-treated with the compound] binds to and results in increased activity of AR protein] (PMID 33049310)
- atraric acid inhibits the reaction [[6-fluorotestosterone co-treated with the compound] binds to and results in increased activity of AR protein] (PMID 33049310)
- Azinphosmethyl inhibits the reaction [[6-fluorotestosterone co-treated with the compound] binds to and results in increased activity of AR protein] (PMID 33049310)
- bicalutamide inhibits the reaction [[6-fluorotestosterone co-treated with the compound] binds to and results in increased activity of AR protein] (PMID 33049310)
- biochanin A inhibits the reaction [[6-fluorotestosterone co-treated with the compound] binds to and results in increased activity of AR protein] (PMID 33049310)
- bisphenol AF inhibits the reaction [[6-fluorotestosterone co-treated with the compound] binds to and results in increased activity of AR protein] (PMID 33049310)
- bisphenol A inhibits the reaction [[6-fluorotestosterone co-treated with the compound] binds to and results in increased activity of AR protein] (PMID 33049310)
- bisphenol S inhibits the reaction [[6-fluorotestosterone co-treated with the compound] binds to and results in increased activity of AR protein] (PMID 33049310)
- bromadiolone inhibits the reaction [[6-fluorotestosterone co-treated with the compound] binds to and results in increased activity of AR protein] (PMID 33049310)
- bromuconazole inhibits the reaction [[6-fluorotestosterone co-treated with the compound] binds to and results in increased activity of AR protein] (PMID 33049310)
- butylphen inhibits the reaction [[6-fluorotestosterone co-treated with the compound] binds to and results in increased activity of AR protein] (PMID 33049310)
- chlorobenzilate inhibits the reaction [[6-fluorotestosterone co-treated with the compound] binds to and results in increased activity of AR protein] (PMID 33049310)
- chloroxylenol inhibits the reaction [[6-fluorotestosterone co-treated with the compound] binds to and results in increased activity of AR protein] (PMID 33049310)
- chrysin inhibits the reaction [[6-fluorotestosterone co-treated with the compound] binds to and results in increased activity of AR protein] (PMID 33049310)
- clorophene inhibits the reaction [[6-fluorotestosterone co-treated with the compound] binds to and results in increased activity of AR protein] (PMID 33049310)
- Coumaphos inhibits the reaction [[6-fluorotestosterone co-treated with the compound] binds to and results in increased activity of AR protein] (PMID 33049310)
- Cyproterone Acetate inhibits the reaction [[6-fluorotestosterone co-treated with the compound] binds to and results in increased activity of AR protein] (PMID 33049310)
- d,d-T80-prallethrin inhibits the reaction [[6-fluorotestosterone co-treated with the compound] binds to and results in increased activity of AR protein] (PMID 33049310)
- Dehydroepiandrosterone inhibits the reaction [[6-fluorotestosterone co-treated with the compound] binds to and results in increased activity of AR protein] (PMID 33049310)
- devrinol inhibits the reaction [[6-fluorotestosterone co-treated with the compound] binds to and results in increased activity of AR protein] (PMID 33049310)
- diallyl phthalate inhibits the reaction [[6-fluorotestosterone co-treated with the compound] binds to and results in increased activity of AR protein] (PMID 33049310)
- Dibutyl Phthalate inhibits the reaction [[6-fluorotestosterone co-treated with the compound] binds to and results in increased activity of AR protein] (PMID 33049310)
- Dichlorodiphenyldichloroethane inhibits the reaction [[6-fluorotestosterone co-treated with the compound] binds to and results in increased activity of AR protein] (PMID 33049310)
- Dichlorodiphenyl Dichloroethylene inhibits the reaction [[6-fluorotestosterone co-treated with the compound] binds to and results in increased activity of AR protein] (PMID 33049310)
- dicloran inhibits the reaction [[6-fluorotestosterone co-treated with the compound] binds to and results in increased activity of AR protein] (PMID 33049310)
- dimethomorph inhibits the reaction [[6-fluorotestosterone co-treated with the compound] binds to and results in increased activity of AR protein] (PMID 33049310)
- diniconazole inhibits the reaction [[6-fluorotestosterone co-treated with the compound] binds to and results in increased activity of AR protein] (PMID 33049310)
- Diuron inhibits the reaction [[6-fluorotestosterone co-treated with the compound] binds to and results in increased activity of AR protein] (PMID 33049310)
- Endosulfan inhibits the reaction [[6-fluorotestosterone co-treated with the compound] binds to and results in increased activity of AR protein] (PMID 33049310)
- enilconazole inhibits the reaction [[6-fluorotestosterone co-treated with the compound] binds to and results in increased activity of AR protein] (PMID 33049310)
- ethafluralin inhibits the reaction [[6-fluorotestosterone co-treated with the compound] binds to and results in increased activity of AR protein] (PMID 33049310)
- Ethinyl Estradiol inhibits the reaction [[6-fluorotestosterone co-treated with the compound] binds to and results in increased activity of AR protein] (PMID 33049310)
- fenamiphos inhibits the reaction [[6-fluorotestosterone co-treated with the compound] binds to and results in increased activity of AR protein] (PMID 33049310)
- fenarimol inhibits the reaction [[6-fluorotestosterone co-treated with the compound] binds to and results in increased activity of AR protein] (PMID 33049310)
- Fenitrothion inhibits the reaction [[6-fluorotestosterone co-treated with the compound] binds to and results in increased activity of AR protein] (PMID 33049310)
- Fenthion inhibits the reaction [[6-fluorotestosterone co-treated with the compound] binds to and results in increased activity of AR protein] (PMID 33049310)
- fludioxonil inhibits the reaction [[6-fluorotestosterone co-treated with the compound] binds to and results in increased activity of AR protein] (PMID 33049310)
- flumetralin inhibits the reaction [[6-fluorotestosterone co-treated with the compound] binds to and results in increased activity of AR protein] (PMID 33049310)
- fluoranthene inhibits the reaction [[6-fluorotestosterone co-treated with the compound] binds to and results in increased activity of AR protein] (PMID 33049310)
- Flutamide inhibits the reaction [[6-fluorotestosterone co-treated with the compound] binds to and results in increased activity of AR protein] (PMID 33049310)
- hydroxyflutamide inhibits the reaction [[6-fluorotestosterone co-treated with the compound] binds to and results in increased activity of AR protein] (PMID 33049310)
- kaempferol inhibits the reaction [[6-fluorotestosterone co-treated with the compound] binds to and results in increased activity of AR protein] (PMID 33049310)
- Melengestrol Acetate inhibits the reaction [[6-fluorotestosterone co-treated with the compound] binds to and results in increased activity of AR protein] (PMID 33049310)
- Mestranol inhibits the reaction [[6-fluorotestosterone co-treated with the compound] binds to and results in increased activity of AR protein] (PMID 33049310)
- Methoxychlor inhibits the reaction [[6-fluorotestosterone co-treated with the compound] binds to and results in increased activity of AR protein] (PMID 33049310)
- Methyl Parathion inhibits the reaction [[6-fluorotestosterone co-treated with the compound] binds to and results in increased activity of AR protein] (PMID 33049310)
- metolachlor inhibits the reaction [[6-fluorotestosterone co-treated with the compound] binds to and results in increased activity of AR protein] (PMID 33049310)
- Mitotane inhibits the reaction [[6-fluorotestosterone co-treated with the compound] binds to and results in increased activity of AR protein] (PMID 33049310)
- nilutamide inhibits the reaction [[6-fluorotestosterone co-treated with the compound] binds to and results in increased activity of AR protein] (PMID 33049310)
- nitrofen inhibits the reaction [[6-fluorotestosterone co-treated with the compound] binds to and results in increased activity of AR protein] (PMID 33049310)
- nonylphenol inhibits the reaction [[6-fluorotestosterone co-treated with the compound] binds to and results in increased activity of AR protein] (PMID 33049310)
- the compound binds to and results in increased activity of AR protein (PMID 33049310)
- Omite inhibits the reaction [[6-fluorotestosterone co-treated with the compound] binds to and results in increased activity of AR protein] (PMID 33049310)
- o,p'-DDT inhibits the reaction [[6-fluorotestosterone co-treated with the compound] binds to and results in increased activity of AR protein] (PMID 33049310)
- oryzalin inhibits the reaction [[6-fluorotestosterone co-treated with the compound] binds to and results in increased activity of AR protein] (PMID 33049310)
- oxadiazon inhibits the reaction [[6-fluorotestosterone co-treated with the compound] binds to and results in increased activity of AR protein] (PMID 33049310)
- oxybenzone inhibits the reaction [[6-fluorotestosterone co-treated with the compound] binds to and results in increased activity of AR protein] (PMID 33049310)
- pendimethalin inhibits the reaction [[6-fluorotestosterone co-treated with the compound] binds to and results in increased activity of AR protein] (PMID 33049310)
- perfluorooctane sulfonic acid inhibits the reaction [[6-fluorotestosterone co-treated with the compound] binds to and results in increased activity of AR protein] (PMID 33049310)
- Permethrin inhibits the reaction [[6-fluorotestosterone co-treated with the compound] binds to and results in increased activity of AR protein] (PMID 33049310)
- phenanthrene inhibits the reaction [[6-fluorotestosterone co-treated with the compound] binds to and results in increased activity of AR protein] (PMID 33049310)
- phenothiazine inhibits the reaction [[6-fluorotestosterone co-treated with the compound] binds to and results in increased activity of AR protein] (PMID 33049310)
- phosalone inhibits the reaction [[6-fluorotestosterone co-treated with the compound] binds to and results in increased activity of AR protein] (PMID 33049310)
- phoxim inhibits the reaction [[6-fluorotestosterone co-treated with the compound] binds to and results in increased activity of AR protein] (PMID 33049310)
- prochloraz inhibits the reaction [[6-fluorotestosterone co-treated with the compound] binds to and results in increased activity of AR protein] (PMID 33049310)
- procymidone inhibits the reaction [[6-fluorotestosterone co-treated with the compound] binds to and results in increased activity of AR protein] (PMID 33049310)
- pronamide inhibits the reaction [[6-fluorotestosterone co-treated with the compound] binds to and results in increased activity of AR protein] (PMID 33049310)
- Propanil inhibits the reaction [[6-fluorotestosterone co-treated with the compound] binds to and results in increased activity of AR protein] (PMID 33049310)
- propylparaben inhibits the reaction [[6-fluorotestosterone co-treated with the compound] binds to and results in increased activity of AR protein] (PMID 33049310)
- p-tert-amylphenol inhibits the reaction [[6-fluorotestosterone co-treated with the compound] binds to and results in increased activity of AR protein] (PMID 33049310)
- pyrene inhibits the reaction [[6-fluorotestosterone co-treated with the compound] binds to and results in increased activity of AR protein] (PMID 33049310)
- tebuconazole inhibits the reaction [[6-fluorotestosterone co-treated with the compound] binds to and results in increased activity of AR protein] (PMID 33049310)
- Testosterone Propionate inhibits the reaction [[6-fluorotestosterone co-treated with the compound] binds to and results in increased activity of AR protein] (PMID 33049310)
- tetrachlorodian inhibits the reaction [[6-fluorotestosterone co-treated with the compound] binds to and results in increased activity of AR protein] (PMID 33049310)
- Tetrachlorvinphos inhibits the reaction [[6-fluorotestosterone co-treated with the compound] binds to and results in increased activity of AR protein] (PMID 33049310)
- tri-(2-ethylhexyl)trimellitate inhibits the reaction [[6-fluorotestosterone co-treated with the compound] binds to and results in increased activity of AR protein] (PMID 33049310)
- Triclosan inhibits the reaction [[6-fluorotestosterone co-treated with the compound] binds to and results in increased activity of AR protein] (PMID 33049310)
- triflumizol inhibits the reaction [[6-fluorotestosterone co-treated with the compound] binds to and results in increased activity of AR protein] (PMID 33049310)
- Trifluralin inhibits the reaction [[6-fluorotestosterone co-treated with the compound] binds to and results in increased activity of AR protein] (PMID 33049310)
- Triiodothyronine inhibits the reaction [[6-fluorotestosterone co-treated with the compound] binds to and results in increased activity of AR protein] (PMID 33049310)
- triphenyl phosphate inhibits the reaction [[6-fluorotestosterone co-treated with the compound] binds to and results in increased activity of AR protein] (PMID 33049310)
- tris(1,3-dichloro-2-propyl)phosphate inhibits the reaction [[6-fluorotestosterone co-treated with the compound] binds to and results in increased activity of AR protein] (PMID 33049310)
- triticonazole inhibits the reaction [[6-fluorotestosterone co-treated with the compound] binds to and results in increased activity of AR protein] (PMID 33049310)
- vinclozolin inhibits the reaction [[6-fluorotestosterone co-treated with the compound] binds to and results in increased activity of AR protein] (PMID 33049310)
- the compound binds to and results in increased activity of ESR2A protein (PMID 33049310)

Compound: Norgestrel (MeSH D009644)
